pisiferol (cpd48357) in ModelSEED biochemistry

formula C20H30O2, charge 0, mass 302.456; SMILES CC(C)c1cc2c(cc1O)[C@@]1(CO)CCCC(C)(C)[C@@H]1CC2; InChIKey NKGGFTFDYGTUSL-ICSRJNTNSA-N

Synonyms: (5beta,10alpha)-abieta-8,11,13-triene-12,20-diol

MetaCyc CPD-23296

Formed in:
- O2 + Ferruginol + Reduced flavin <=> H2O + H+ + Flavin + pisiferol (rxn57266)
Consumed in:
- O2 + Reduced flavin + pisiferol <=> 2 H2O + H+ + Flavin + 20-oxoferruginol (rxn60054)